Relations of Homo sapiens SLC25A5 in Comparative Toxicogenomics Database, through Pathway Commons
This database curates links between chemicals and genes. Its gene-to-gene pairs are inferred by rule, often only because both genes are linked to the same chemical, so the cited papers may not show a direct effect.

SLC25A5 has its state changed by AQP7 [PMID 11972053, 32406909]; AQP9 [PMID 11972053, 19341753, 32406909]; AS3MT [PMID 28537708, 32406909]; CTSL [PMID 23968587, 32406909]; GSTO1 [PMID 16930657, 32406909]; PNP [PMID 12928150, 19248796, 32406909]; SLCO1B1 [PMID 16479312, 32406909].
SLC25A5 is affected by 1-chloro-2,4-dinitrobenzene; Atractyloside [PMID 26746582]; CD437 [PMID 12958071, 26746582]; Carboxyatractyloside [PMID 26746582]; FR900359 [PMID 37730182]; N-methyl-4-phenylpyridinium [PMID 24675778]; acrolein [PMID 32699268]; aflatoxin B1 [PMID 27153756]; alpha-pinene [PMID 32699268]; arsenite(3-) [PMID 32406909]; atrazine [PMID 22378314]; azoxystrobin [PMID 33512557]; benzo[a]pyrene [PMID 27901495]; bisphenol A [PMID 18214933, 21786754, 26063408, 29275510, 30903817, 33376534 and 1 more]; bongkrekic acid [PMID 26746582]; cadmium atom [PMID 24376830]; chloropicrin [PMID 26352163]; closantel [PMID 26746582]; copper(II) sulfate [PMID 19549813]; cyclosporin A [PMID 20106945]; disodium selenite [PMID 18175754]; dopamine [PMID 24675778]; doxorubicin [PMID 29385562, 29803840]; fonofos [PMID 22847954]; hydralazine [PMID 17183730].
SLC25A5 is affected by ivermectin [PMID 32959892]; menadione [PMID 20044591]; ozone [PMID 32699268]; paracetamol [PMID 25704631]; parathion [PMID 22847954]; phenylarsine oxide [PMID 16787656]; picoxystrobin [PMID 33512557]; pyrimidifen [PMID 33512557]; rotenone [PMID 33512557]; sodium arsenite [PMID 34032870]; terbufos [PMID 22847954]; ursodeoxycholic acid [PMID 18422935]; valproic acid [PMID 17183730, 29154799]; volatile organic compound [PMID 32699268].
SLC25A5 is in a complex with G3BP1.